Pathway figure: Homologies between mammalian and insect immune defense pathways
Paper: TLRs and innate immunity. Bruce A. Beutler. Blood. 2009 Feb 12;113(7):1399-1407. PMC2644070, F2
Automatic matches of the figure's words to Homo sapiens gene names (unchecked): IRAK4, TRAF6, TAB2, TRADD, TRAF2, TRAF1, FADD

Caption: Homologies between mammalian and insect immune defense pathways. In mammals (enclosed in dashed curve), TLR and TNF signaling pathways are unified, in that TNF is produced in response to all TLR ligands, and then signals via the TNF receptors to induce cell death and NF-κB activation in other cells. In Drosophila, the Toll pathway and the Imd pathway are separated, each responding independently to microbial stimuli. Molecular homologies are shaded in blue. AMP indicates antimicrobial peptide. Genes, implies the induction of many hundreds of NF-κB dependent genes. Figure is not all encompassing and is meant to emphasize core similarities between the pathways. Illustration made with assistance of Marie Dauenheimer.
